MNXR145936: Penicillin amidohydrolase

Reaction: penicillin G (MNXM1812) + H(+) (MNXM1) + H2O (WATER) = 6-aminopenicillanate (MNXM2495) + phenyl acetate (MNXM737266)
Mass and charge balanced.
EC numbers: 3.5.1.11 (penicillin amidase)

The same reaction in each source database:
- SABIO-RK 3830: H2O + Penicillin G = 2-Phenyl acetate + 6-Aminopenicillanate
- ModelSEED rxn02871 (Penicillin amidohydrolase; R04103): H2O + H+ + Penicillin G = PACT + 6-Aminopenicillanate
